RPS28: pathway-derived functional interactions
Reactome functional interaction network. Organism: Homo sapiens.

- RPS28 acts on [activation] BMS1, DCAF13, DDX47, DDX49, DDX52, DHX37, EMG1, FBL, IMP3, IMP4, KRR1, MPHOSPH10, NOC4L, NOL6, NOP14, NOP56, NOP58, PDCD11, PWP2, RCL1, RRP36, RRP7A, RRP9, SNU13, TBL3, UTP11, UTP14A, UTP18, UTP20, UTP25, UTP3, UTP6, WDR3, WDR36, WDR46.
- RPS28 acts on [catalysis, same complex, shared input] EEF1A1, EIF2S1, EIF2S2, EIF2S3.
- RPS28 acts on and is acted on by [catalysis, same complex, same reaction, shared input] RPS11, RPS13, RPS14, RPS15A, RPS16, RPS2, RPS23, RPS24, RPS27, RPS3A, RPS5, RPS6, RPS7, RPS8, RPS9.
- RPS28 acts on and is acted on by [catalysis, same complex, shared input] FAU, RPL10, RPL10A, RPL11, RPL12, RPL13, RPL13A, RPL14, RPL15, RPL17, RPL18, RPL18A, RPL19, RPL21, RPL22, RPL23, RPL23A, RPL24, RPL26, RPL27, RPL27A, RPL28, RPL29, RPL3, RPL30, RPL31, RPL32, RPL34, RPL35, RPL35A, RPL36, RPL36A, RPL37, RPL37A, RPL38, RPL39, RPL4, RPL41, RPL5, RPL6, RPL7, RPL7A, RPL8, RPL9, RPLP0, RPLP1, RPLP2, RPS10, RPS12, RPS15, RPS17, RPS18, RPS19, RPS20, RPS21, RPS25, RPS26, RPS27A, RPS29, RPS3, RPS4X, RPS4Y1, RPSA, UBA52.
- RPS28 is acted on by [activation, same complex, shared input] CSNK1D, CSNK1E.
- RPS28 is acted on by [activation, shared input] EIF5.
- RPS28 is acted on by [activation] BUD23, DNAJC3, GRSF1.
- RPS28 is acted on by [catalysis, same complex, shared input] NOB1, SECISBP2.
- RPS28 is acted on by [catalysis] SEC11A, SEC11C, SPCS1, SPCS2, SPCS3.
- RPS28 is functionally linked, without direction, to [same complex, shared input] CASC3, DDOST, EEFSEC, EIF1AX, EIF3A, EIF3B, EIF3C, EIF3D, EIF3E, EIF3F, EIF3G, EIF3H, EIF3I, EIF3J, EIF3K, EIF3L, EIF3M, EIF4A1, EIF4A2, EIF4A3, EIF4B, EIF4E, EIF4G1, EIF4H, EIF5B, ETF1, GSPT1, GSPT2, IMPACT, MAGOH, MAGOHB, NCBP1, NCBP2, PABPC1, PPP2CA, PPP2R1A, PPP2R2A, RBM8A, RNPS1, RPN1, RPN2, SEC61B, SEC61G, SMG1, SMG5, SMG6, SMG7, SMG8, SMG9, SRP14, SRP19, SRP54, SRP68, SRP72, SRP9, SRPRA, SRPRB, SSR1, SSR2, SSR3, SSR4, TRAM1, UPF1, UPF2, UPF3A, UPF3B.
- RPS28 is functionally linked, without direction, to [same complex] BYSL, EIF2AK4, GCN1, LTV1, PNO1, RIOK1, RIOK2, RPP14, RPP21, RPP25, RPP30, RPP38, RPP40, TSR1.
- RPS28 is functionally linked, without direction, to [same reaction] FCF1, FTSJ3, HEATR1, NIP7, NOL11, RPS27L, UTP15, UTP4, WDR43, WDR75.
- RPS28 is functionally linked, without direction, to [shared input] DCP1A, EEF2, PNRC2, RIOK3.